Ligand: I-432
Type: synthetic organic

Targets:
1. ST14 transmembrane serine protease matriptase [ST14] (inhibitor, inhibition; pKi 8.7; human; PMID 27277342)
2. transmembrane serine protease 2 [TMPRSS2] (inhibitor, inhibition; pKi 9.1; human; PMID 27277342)